Pentose phosphate pathway in Bifidobacterium longum subsp. infantis (strain ATCC 15697 / DSM 20088 / JCM 1222 / NCTC 11817 / S12)

Class: Carbohydrate degradation

Sub-pathway: D-ribose 5-phosphate from D-ribulose 5-phosphate (non-oxidative stage)
Step 1 of 1: Ribose-5-phosphate isomerase A, gene rpiA (Blon_2191), UniProt B7GN96, EC 5.3.1.6
  aldehydo-D-ribose 5-phosphate = D-ribulose 5-phosphate [RHEA:14657]
  Function: Catalyzes the reversible conversion of ribose-5-phosphate to ribulose 5-phosphate.
  Evidence for the pathway: by sequence model
